Organism: Synechococcus sp. (strain WH7803)

Member: GTP 3',8-cyclase, gene moaA (SynWH7803_2478), UniProt Q9EYN8, EC 4.1.99.22
  GTP + AH2 + S-adenosyl-L-methionine = (8S)-3',8-cyclo-7,8-dihydroguanosine 5'-triphosphate + 5'-deoxyadenosine + L-methionine + A + H(+) [RHEA:49576]
  Cofactors: [4Fe-4S] cluster
  Evidence for the pathway: by sequence model

Pathway: molybdopterin biosynthesis (cofactor biosynthesis) in Synechococcus sp. (strain WH7803).
